An enzyme

[Reaction]
  (1) calciol + O2 + 2 reduced ferredoxin [iron-sulfur] cluster + 2 H+ = calcidiol + 2 oxidized ferredoxin [iron-sulfur] cluster + H2O
  (2) calcidiol + 2 reduced ferredoxin [iron-sulfur] cluster + 2 H+ + O2 = calcitriol + 2 oxidized ferredoxin [iron-sulfur] cluster + H2O

[Reactions in KEGG]
  Vitamin D3 + Oxygen + 2 Reduced ferredoxin + 2 H+ <=> Calcidiol + 2 Oxidized ferredoxin + H2O (R11458)
  Calcidiol + Oxygen + 2 Reduced ferredoxin + 2 H+ <=> Calcitriol + 2 Oxidized ferredoxin + H2O (R11459)

[Substrates]
  calciol; O2; reduced ferredoxin [iron-sulfur] cluster; H+; calcidiol

[Products]
  calcidiol; oxidized ferredoxin [iron-sulfur] cluster; H2O; calcitriol

[Pathways]
  Steroid biosynthesis (map00100)
  Metabolic pathways (map01100)
  Biosynthesis of secondary metabolites (map01110)

The enzyme described above: vitamin D 1,25-hydroxylase
EC 1.14.15.22
Class: Oxidoreductases > Acting on paired donors, with incorporation or reduction of molecular oxygen > With reduced iron-sulfur protein as one donor, and incorporation of one atom of oxygen into the other donor
Systematic name: calciol,ferredoxin:oxygen oxidoreductase (1,25-hydroxylating)
Also called: CYP105A1; Streptomyces griseolus cytochrome P450SU-1

[Comment]
  A P-450 (heme-thiolate) enzyme found in the bacterium Streptomyces griseolus. cf. EC 1.14.14.24, vitamin D 25-hydroxylase and EC 1.14.15.18, calcidiol 1-monooxygenase.

[Orthologs]
  vitamin D 1,25-hydroxylase (CYP105A1, K21146)

[History]
  EC 1.14.15.22 created 2016

[References]
  Sawada N et al. Conversion of vitamin D3 to 1alpha,25-dihydroxyvitamin D3 by Streptomyces griseolus cytochrome P450SU-1. Biochem Biophys Res Commun 320:156-64 (2004) PMID:15207715
  Sugimoto H et al. Crystal structure of CYP105A1 (P450SU-1) in complex with 1alpha,25-dihydroxyvitamin D3. Biochemistry 47:4017-27 (2008) PMID:18314962
